nr1i2 (ZFIN:ZDB-GENE-030903-3)
Organism: Danio rerio
Type: Gene Ontology causal activity model

Annotated activities:
- nr1i2 has DNA-binding transcription factor activity, RNA polymerase II-specific [direct assay: PMID 16197547]
- nr1i2 acts causally upstream of or within response to toxic substance [direct assay: PMID 27207027]
- nr1i2 acts causally upstream of or within transcription by RNA polymerase II [direct assay: PMID 16197547]
- nr1i2 acts causally upstream of or within DNA-templated transcription [direct assay: PMID 17997857]
- nr1i2 acts causally upstream of or within regulation of DNA-templated transcription [direct assay: PMID 15718292]
- nr1i2 has nuclear receptor activity [direct assay: PMID 17997857]
- nr1i2 has nuclear steroid receptor activity [direct assay: PMID 16197547]